Nuclear Factor I-C Regulates Stemness Genes and Proliferation of Stem Cells in Various Mineralized Tissue through Epithelial-Mesenchymal Interactions in Dental Epithelial Stem Cells
Nuclear Factor I-C Regulates Stemness Genes and Proliferation of Stem Cells in Various Mineralized Tissue through Epithelial-Mesenchymal Interactions in Dental Epithelial Stem Cells. Dong-Seol Lee, et al. Stem Cells Int. 2022;2022:1092184. PMC9533135, F8

Schematic diagram demonstrating the signaling pathway in the context of ectomesenchymal interaction for maintenance and proliferation of DESCs in mouse incisor cervical loop. Nfic is involved the cell proliferation and maintenance of DESCs in two different pathways. Within the dental epithelium, it mediates FGF8-NFIC-SOX2 signaling pathway. In the dental mesenchymal stem cell, Nfic induces FGF10 which controls the proliferation of dental epithelial stem cells.

Candidate Homo sapiens genes, from OCR of the figure and alias matching: NFIC, FGF3, FGF10, SOX2, IDE
Candidate Mus musculus genes, from OCR of the figure and alias matching: Nfic, Fgf3, Fgf10, Sox2, Ide
